MNXR170263: reaction in the MetaNetX namespace

Reaction: CMP (MNXM1103302) + H(+) (MNXM1) + 1,2-di-(9Z-hexadecenoyl)-sn-glycero-3-phosphoethanolamine (MNXM739593) = CDP-ethanolamine (MNXM1103456) + 1,2-di-(9Z-hexadecenoyl)-sn-glycerol (MNXM176611)
Mass and charge balanced.

The same reaction in each source database:
- Rhea 54340: 1,2-di-(9Z-hexadecenoyl)-sn-glycerol + CDP-ethanolamine = 1,2-di-(9Z-hexadecenoyl)-sn-glycero-3-phosphoethanolamine + CMP + H(+)
